4,4-difluoro-4-bora-3a,4a-diaza-s-indacene
Homo sapiens, Comparative Toxicogenomics Database, MeSH C095489

Interactions in context:
- ABCB11 protein affects the transport of 4,4-difluoro-4-bora-3a,4a-diaza-s-indacene (PMID 12739759)
